3-(2-hydroxy-4-(1,1-dimethylheptyl)phenyl)-4-(3-hydroxypropyl)cyclohexanol (part 1 of 3)
Homo sapiens, Comparative Toxicogenomics Database, MeSH C054649

3-(2-hydroxy-4-(1,1-dimethylheptyl)phenyl)-4-(3-hydroxypropyl)cyclohexanol results in increased expression of protein:
- BAX, BBC3, PINK1, PRKN, TP53 (PMID 32540572)
- CCL2, CXCL8 (PMID 10218491)

3-(2-hydroxy-4-(1,1-dimethylheptyl)phenyl)-4-(3-hydroxypropyl)cyclohexanol results in increased activity of protein:
- CASP3, CASP9 (PMID 33174160)
- CNR1, CNR2 (PMID 19255745)
- MAPK1, MAPK3 (PMID 8526880)

3-(2-hydroxy-4-(1,1-dimethylheptyl)phenyl)-4-(3-hydroxypropyl)cyclohexanol results in increased phosphorylation of protein:
- MAPK1, MAPK3 (PMID 26398720)
- JUN (PMID 32540572)

3-(2-hydroxy-4-(1,1-dimethylheptyl)phenyl)-4-(3-hydroxypropyl)cyclohexanol analog results in increased phosphorylation of protein:
- MAPK1, MAPK3, SRC (PMID 30322873)

3-(2-hydroxy-4-(1,1-dimethylheptyl)phenyl)-4-(3-hydroxypropyl)cyclohexanol results in increased expression of mRNA:
- CCL2, CXCL8 (PMID 10218491)

3-(2-hydroxy-4-(1,1-dimethylheptyl)phenyl)-4-(3-hydroxypropyl)cyclohexanol binds to protein:
- CNR1 (PMID 16157695)
- CNR2 (PMID 10688601)

3-(2-hydroxy-4-(1,1-dimethylheptyl)phenyl)-4-(3-hydroxypropyl)cyclohexanol results in decreased expression of mRNA:
- IL2, TNF (PMID 33712283)

3-(2-hydroxy-4-(1,1-dimethylheptyl)phenyl)-4-(3-hydroxypropyl)cyclohexanol results in increased cleavage of protein:
- CASP3 (PMID 32540572)

3-(2-hydroxy-4-(1,1-dimethylheptyl)phenyl)-4-(3-hydroxypropyl)cyclohexanol affects the localization of protein:
- CNR1 (PMID 26398720)

3-(2-hydroxy-4-(1,1-dimethylheptyl)phenyl)-4-(3-hydroxypropyl)cyclohexanol analog results in increased expression of protein:
- CXCL8 (PMID 15115777)

3-(2-hydroxy-4-(1,1-dimethylheptyl)phenyl)-4-(3-hydroxypropyl)cyclohexanol results in increased oxidation of protein:
- PARK7 (PMID 32540572)

Interactions in context:
- [3-(2-hydroxy-4-(1,1-dimethylheptyl)phenyl)-4-(3-hydroxypropyl)cyclohexanol binds to and results in increased activity of CNR2 protein] which results in increased expression of ALDOC mRNA (PMID 10821843)
- 3-(2-hydroxy-4-(1,1-dimethylheptyl)phenyl)-4-(3-hydroxypropyl)cyclohexanol affects the reaction [CNR1 protein affects the localization of ARRB1 protein] (PMID 31024316)
- 3-(2-hydroxy-4-(1,1-dimethylheptyl)phenyl)-4-(3-hydroxypropyl)cyclohexanol promotes the reaction [CNR2 protein affects the localization of ARRB1 protein] (PMID 31024316)
- ARRB1 protein affects the reaction [3-(2-hydroxy-4-(1,1-dimethylheptyl)phenyl)-4-(3-hydroxypropyl)cyclohexanol analog results in increased phosphorylation of MAPK1 protein] (PMID 30322873)
- ARRB1 protein affects the reaction [3-(2-hydroxy-4-(1,1-dimethylheptyl)phenyl)-4-(3-hydroxypropyl)cyclohexanol analog results in increased phosphorylation of MAPK3 protein] (PMID 30322873)
- ARRB1 protein affects the reaction [3-(2-hydroxy-4-(1,1-dimethylheptyl)phenyl)-4-(3-hydroxypropyl)cyclohexanol analog results in increased phosphorylation of SRC protein] (PMID 30322873)
- GRK2 protein affects the reaction [3-(2-hydroxy-4-(1,1-dimethylheptyl)phenyl)-4-(3-hydroxypropyl)cyclohexanol promotes the reaction [CNR2 protein affects the localization of ARRB1 protein]] (PMID 31024316)
- GRK2 protein promotes the reaction [3-(2-hydroxy-4-(1,1-dimethylheptyl)phenyl)-4-(3-hydroxypropyl)cyclohexanol affects the reaction [CNR1 protein affects the localization of ARRB1 protein]] (PMID 31024316)
- 3-(2-hydroxy-4-(1,1-dimethylheptyl)phenyl)-4-(3-hydroxypropyl)cyclohexanol promotes the reaction [CNR1 protein affects the localization of ARRB2 protein] (PMID 31024316)
- 3-(2-hydroxy-4-(1,1-dimethylheptyl)phenyl)-4-(3-hydroxypropyl)cyclohexanol promotes the reaction [CNR2 protein affects the localization of ARRB2 protein] (PMID 31024316)
- [GRK2 protein co-treated with 3-(2-hydroxy-4-(1,1-dimethylheptyl)phenyl)-4-(3-hydroxypropyl)cyclohexanol] promotes the reaction [CNR1 protein affects the localization of ARRB2 protein] (PMID 31024316)
- [GRK2 protein co-treated with 3-(2-hydroxy-4-(1,1-dimethylheptyl)phenyl)-4-(3-hydroxypropyl)cyclohexanol] promotes the reaction [CNR2 protein affects the localization of ARRB2 protein] (PMID 31024316)
- Acetylcysteine inhibits the reaction [3-(2-hydroxy-4-(1,1-dimethylheptyl)phenyl)-4-(3-hydroxypropyl)cyclohexanol results in increased expression of BAX protein] (PMID 32540572)
- Acetylcysteine inhibits the reaction [3-(2-hydroxy-4-(1,1-dimethylheptyl)phenyl)-4-(3-hydroxypropyl)cyclohexanol results in increased expression of BBC3 protein] (PMID 32540572)
- pifithrin inhibits the reaction [3-(2-hydroxy-4-(1,1-dimethylheptyl)phenyl)-4-(3-hydroxypropyl)cyclohexanol results in increased expression of BBC3 protein] (PMID 32540572)
- pyrazolanthrone inhibits the reaction [3-(2-hydroxy-4-(1,1-dimethylheptyl)phenyl)-4-(3-hydroxypropyl)cyclohexanol results in increased expression of BBC3 protein] (PMID 32540572)
- [3-(2-hydroxy-4-(1,1-dimethylheptyl)phenyl)-4-(3-hydroxypropyl)cyclohexanol binds to and results in increased activity of CNR2 protein] which results in increased expression of BTG2 mRNA (PMID 10821843)
- Acetylcysteine inhibits the reaction [3-(2-hydroxy-4-(1,1-dimethylheptyl)phenyl)-4-(3-hydroxypropyl)cyclohexanol results in increased cleavage of CASP3 protein] (PMID 32540572)
- benzoylcarbonyl-aspartyl-glutamyl-valyl-aspartyl-fluoromethyl ketone inhibits the reaction [3-(2-hydroxy-4-(1,1-dimethylheptyl)phenyl)-4-(3-hydroxypropyl)cyclohexanol results in increased activity of CASP3 protein] (PMID 33174160)
- [3-(2-hydroxy-4-(1,1-dimethylheptyl)phenyl)-4-(3-hydroxypropyl)cyclohexanol binds to and results in increased activity of CNR2 protein] which results in increased expression of CCL2 mRNA (PMID 10821843)
- CNR2 protein promotes the reaction [3-(2-hydroxy-4-(1,1-dimethylheptyl)phenyl)-4-(3-hydroxypropyl)cyclohexanol results in increased expression of CCL2 mRNA] (PMID 10218491)
- CNR2 protein promotes the reaction [3-(2-hydroxy-4-(1,1-dimethylheptyl)phenyl)-4-(3-hydroxypropyl)cyclohexanol results in increased expression of CCL2 protein] (PMID 10218491)
- SR 144528 inhibits the reaction [CNR2 protein promotes the reaction [3-(2-hydroxy-4-(1,1-dimethylheptyl)phenyl)-4-(3-hydroxypropyl)cyclohexanol results in increased expression of CCL2 mRNA]] (PMID 10218491)
- SR 144528 inhibits the reaction [CNR2 protein promotes the reaction [3-(2-hydroxy-4-(1,1-dimethylheptyl)phenyl)-4-(3-hydroxypropyl)cyclohexanol results in increased expression of CCL2 protein]] (PMID 10218491)
- [3-(2-hydroxy-4-(1,1-dimethylheptyl)phenyl)-4-(3-hydroxypropyl)cyclohexanol binds to and results in increased activity of CNR2 protein] which results in increased expression of CCL4 mRNA (PMID 10821843)
- 1-(1-pentyl-1H-indol-3-yl)-2-o-tolylethanone inhibits the reaction [3-(2-hydroxy-4-(1,1-dimethylheptyl)phenyl)-4-(3-hydroxypropyl)cyclohexanol binds to CNR1 protein] (PMID 29113898)
- 1-(2-cyclohexylethyl)-3-(2-methoxyphenylacetyl)indole inhibits the reaction [3-(2-hydroxy-4-(1,1-dimethylheptyl)phenyl)-4-(3-hydroxypropyl)cyclohexanol binds to and results in increased activity of CNR1 protein] (PMID 27429655)
- 1-(2-cyclohexylethyl)-3-(2-methoxyphenylacetyl)indole inhibits the reaction [[3-(2-hydroxy-4-(1,1-dimethylheptyl)phenyl)-4-(3-hydroxypropyl)cyclohexanol binds to and results in increased activity of CNR1 protein] inhibits the reaction [Colforsin results in increased chemical synthesis of Cyclic AMP]] (PMID 27429655)
- (1-(2-morpholin-4-yl-ethyl)-1H-indol-3-yl)-(2,2,3,3-tetramethylcyclopropyl)methanone inhibits the reaction [3-(2-hydroxy-4-(1,1-dimethylheptyl)phenyl)-4-(3-hydroxypropyl)cyclohexanol binds to and results in increased activity of CNR1 protein] (PMID 27429655)
- (1-(2-morpholin-4-yl-ethyl)-1H-indol-3-yl)-(2,2,3,3-tetramethylcyclopropyl)methanone inhibits the reaction [[3-(2-hydroxy-4-(1,1-dimethylheptyl)phenyl)-4-(3-hydroxypropyl)cyclohexanol binds to and results in increased activity of CNR1 protein] inhibits the reaction [Colforsin results in increased chemical synthesis of Cyclic AMP]] (PMID 27429655)
- 1-(4-chlorophenyl)-3-(3-(6-pyrrolidin-1-ylpyridin-2-yl)phenyl)urea analog promotes the reaction [3-(2-hydroxy-4-(1,1-dimethylheptyl)phenyl)-4-(3-hydroxypropyl)cyclohexanol binds to CNR1 protein] (PMID 30322873)
- 1-(4-chlorophenyl)-3-(3-(6-pyrrolidin-1-ylpyridin-2-yl)phenyl)urea promotes the reaction [3-(2-hydroxy-4-(1,1-dimethylheptyl)phenyl)-4-(3-hydroxypropyl)cyclohexanol binds to CNR1 protein] (PMID 30322873)
- 1-(5-fluoropentyl)-3-(4-methyl-1-naphthoyl)indole analog inhibits the reaction [3-(2-hydroxy-4-(1,1-dimethylheptyl)phenyl)-4-(3-hydroxypropyl)cyclohexanol binds to and results in increased activity of CNR1 protein] (PMID 27429655)
- 1-(5-fluoropentyl)-3-(4-methyl-1-naphthoyl)indole analog inhibits the reaction [[3-(2-hydroxy-4-(1,1-dimethylheptyl)phenyl)-4-(3-hydroxypropyl)cyclohexanol binds to and results in increased activity of CNR1 protein] inhibits the reaction [Colforsin results in increased chemical synthesis of Cyclic AMP]] (PMID 27429655)
- 1-(5-fluoropentyl)-3-(4-methyl-1-naphthoyl)indole inhibits the reaction [3-(2-hydroxy-4-(1,1-dimethylheptyl)phenyl)-4-(3-hydroxypropyl)cyclohexanol binds to and results in increased activity of CNR1 protein] (PMID 27429655)
- 1-(5-fluoropentyl)-3-(4-methyl-1-naphthoyl)indole inhibits the reaction [[3-(2-hydroxy-4-(1,1-dimethylheptyl)phenyl)-4-(3-hydroxypropyl)cyclohexanol binds to and results in increased activity of CNR1 protein] inhibits the reaction [Colforsin results in increased chemical synthesis of Cyclic AMP]] (PMID 27429655)
- 1-(5-fluoropentyl)-3-(4-methyl-1-naphthoyl)indole inhibits the reaction [3-(2-hydroxy-4-(1,1-dimethylheptyl)phenyl)-4-(3-hydroxypropyl)cyclohexanol binds to CNR1 protein] (PMID 29113898)
- 1-(cyclohexylmethyl)-1H-indole-3-carboxylic acid 8-quinolinyl ester inhibits the reaction [3-(2-hydroxy-4-(1,1-dimethylheptyl)phenyl)-4-(3-hydroxypropyl)cyclohexanol binds to and results in increased activity of CNR1 protein] (PMID 27429655)
- 1-(cyclohexylmethyl)-1H-indole-3-carboxylic acid 8-quinolinyl ester inhibits the reaction [[3-(2-hydroxy-4-(1,1-dimethylheptyl)phenyl)-4-(3-hydroxypropyl)cyclohexanol binds to and results in increased activity of CNR1 protein] inhibits the reaction [Colforsin results in increased chemical synthesis of Cyclic AMP]] (PMID 27429655)
- 1-pentyfluoro-1H-indole-3-carboxylic acid 8-quinolinyl ester inhibits the reaction [3-(2-hydroxy-4-(1,1-dimethylheptyl)phenyl)-4-(3-hydroxypropyl)cyclohexanol binds to and results in increased activity of CNR1 protein] (PMID 27429655)
- 1-pentyfluoro-1H-indole-3-carboxylic acid 8-quinolinyl ester inhibits the reaction [[3-(2-hydroxy-4-(1,1-dimethylheptyl)phenyl)-4-(3-hydroxypropyl)cyclohexanol binds to and results in increased activity of CNR1 protein] inhibits the reaction [Colforsin results in increased chemical synthesis of Cyclic AMP]] (PMID 27429655)
- (1-pentyl-1H-indol-3-yl)(2,2,3,3-tetramethylcyclopropyl)methanone inhibits the reaction [3-(2-hydroxy-4-(1,1-dimethylheptyl)phenyl)-4-(3-hydroxypropyl)cyclohexanol binds to and results in increased activity of CNR1 protein] (PMID 27429655)
- (1-pentyl-1H-indol-3-yl)(2,2,3,3-tetramethylcyclopropyl)methanone inhibits the reaction [[3-(2-hydroxy-4-(1,1-dimethylheptyl)phenyl)-4-(3-hydroxypropyl)cyclohexanol binds to and results in increased activity of CNR1 protein] inhibits the reaction [Colforsin results in increased chemical synthesis of Cyclic AMP]] (PMID 27429655)
- (1-pentyl-1H-indol-3-yl)(2,2,3,3-tetramethylcyclopropyl)methanone inhibits the reaction [3-(2-hydroxy-4-(1,1-dimethylheptyl)phenyl)-4-(3-hydroxypropyl)cyclohexanol binds to CNR1 protein] (PMID 28087785)
- (1-pentyl-1H-indol-3-yl)(2,2,3,3-tetramethylcyclopropyl)methanone metabolite inhibits the reaction [3-(2-hydroxy-4-(1,1-dimethylheptyl)phenyl)-4-(3-hydroxypropyl)cyclohexanol binds to CNR1 protein] (PMID 28087785)
- 1-pentyl-1H-indole-3-carboxylic acid 8-quinolinyl ester inhibits the reaction [3-(2-hydroxy-4-(1,1-dimethylheptyl)phenyl)-4-(3-hydroxypropyl)cyclohexanol binds to and results in increased activity of CNR1 protein] (PMID 27429655)
- 1-pentyl-1H-indole-3-carboxylic acid 8-quinolinyl ester inhibits the reaction [[3-(2-hydroxy-4-(1,1-dimethylheptyl)phenyl)-4-(3-hydroxypropyl)cyclohexanol binds to and results in increased activity of CNR1 protein] inhibits the reaction [Colforsin results in increased chemical synthesis of Cyclic AMP]] (PMID 27429655)
- 1-pentyl-1H-indole-3-carboxylic acid 8-quinolinyl ester inhibits the reaction [3-(2-hydroxy-4-(1,1-dimethylheptyl)phenyl)-4-(3-hydroxypropyl)cyclohexanol binds to CNR1 protein] (PMID 28087785)
- 1-pentyl-3-(1-naphthoyl)indole analog inhibits the reaction [3-(2-hydroxy-4-(1,1-dimethylheptyl)phenyl)-4-(3-hydroxypropyl)cyclohexanol binds to and results in increased activity of CNR1 protein] (PMID 27429655)
- 1-pentyl-3-(1-naphthoyl)indole analog inhibits the reaction [[3-(2-hydroxy-4-(1,1-dimethylheptyl)phenyl)-4-(3-hydroxypropyl)cyclohexanol binds to and results in increased activity of CNR1 protein] inhibits the reaction [Colforsin results in increased chemical synthesis of Cyclic AMP]] (PMID 27429655)
- 1-pentyl-3-(1-naphthoyl)indole inhibits the reaction [3-(2-hydroxy-4-(1,1-dimethylheptyl)phenyl)-4-(3-hydroxypropyl)cyclohexanol binds to CNR1 protein] (PMID 27527584)
- 2-(4-methoxyphenyl)-1-(1-pentyl-indol-3-yl)methanone inhibits the reaction [3-(2-hydroxy-4-(1,1-dimethylheptyl)phenyl)-4-(3-hydroxypropyl)cyclohexanol binds to and results in increased activity of CNR1 protein] (PMID 27429655)
- 2-(4-methoxyphenyl)-1-(1-pentyl-indol-3-yl)methanone inhibits the reaction [[3-(2-hydroxy-4-(1,1-dimethylheptyl)phenyl)-4-(3-hydroxypropyl)cyclohexanol binds to and results in increased activity of CNR1 protein] inhibits the reaction [Colforsin results in increased chemical synthesis of Cyclic AMP]] (PMID 27429655)
- 2-iodophenyl-(1-(1-methylpiperidin-2-ylmethyl)-1H-indol-3-yl)methanone inhibits the reaction [3-(2-hydroxy-4-(1,1-dimethylheptyl)phenyl)-4-(3-hydroxypropyl)cyclohexanol binds to CNR1 protein] (PMID 29113898)
- 3-(2-hydroxy-4-(1,1-dimethylheptyl)phenyl)-4-(3-hydroxypropyl)cyclohexanol binds to and results in increased activity of CNR1 protein (PMID 16438957, 26875756, 27429655)
- [3-(2-hydroxy-4-(1,1-dimethylheptyl)phenyl)-4-(3-hydroxypropyl)cyclohexanol binds to and results in increased activity of CNR1 protein] inhibits the reaction [Colforsin results in increased chemical synthesis of Cyclic AMP] (PMID 27429655)
- [3-(2-hydroxy-4-(1,1-dimethylheptyl)phenyl)-4-(3-hydroxypropyl)cyclohexanol binds to and results in increased activity of CNR1 protein] which results in increased abundance of Cyclic AMP (PMID 10422789, 11730719)
- 3-(2-hydroxy-4-(1,1-dimethylheptyl)phenyl)-4-(3-hydroxypropyl)cyclohexanol inhibits the reaction [Colforsin results in increased activity of CNR1 protein] (PMID 28861508)
- 3-(2-hydroxy-4-(1,1-dimethylheptyl)phenyl)-4-(3-hydroxypropyl)cyclohexanol inhibits the reaction [Rimonabant binds to CNR1 protein] (PMID 29549157)
- 3-(2-hydroxy-4-(1,1-dimethylheptyl)phenyl)-4-(3-hydroxypropyl)cyclohexanol promotes the reaction [CNR1 protein binds to Guanosine 5'-O-(3-Thiotriphosphate)] (PMID 28087785)
- 3-(2-hydroxy-4-(1,1-dimethylheptyl)phenyl)-4-(3-hydroxypropyl)cyclohexanol promotes the reaction [Guanosine 5'-O-(3-Thiotriphosphate) binds to CNR1 protein] (PMID 29549157, 32510591)
- [3-(2-hydroxy-4-(1,1-dimethylheptyl)phenyl)-4-(3-hydroxypropyl)cyclohexanol results in increased activity of CNR1 protein] which results in decreased secretion of CXCL8 protein (PMID 19255745)
- 3-((adamantan-1-yl)carbonyl)-1-pentylindole analog inhibits the reaction [3-(2-hydroxy-4-(1,1-dimethylheptyl)phenyl)-4-(3-hydroxypropyl)cyclohexanol binds to and results in increased activity of CNR1 protein] (PMID 27429655)
- 3-((adamantan-1-yl)carbonyl)-1-pentylindole analog inhibits the reaction [[3-(2-hydroxy-4-(1,1-dimethylheptyl)phenyl)-4-(3-hydroxypropyl)cyclohexanol binds to and results in increased activity of CNR1 protein] inhibits the reaction [Colforsin results in increased chemical synthesis of Cyclic AMP]] (PMID 27429655)
- 3-((adamantan-1-yl)carbonyl)-1-pentylindole inhibits the reaction [3-(2-hydroxy-4-(1,1-dimethylheptyl)phenyl)-4-(3-hydroxypropyl)cyclohexanol binds to and results in increased activity of CNR1 protein] (PMID 27429655)
- 3-((adamantan-1-yl)carbonyl)-1-pentylindole inhibits the reaction [[3-(2-hydroxy-4-(1,1-dimethylheptyl)phenyl)-4-(3-hydroxypropyl)cyclohexanol binds to and results in increased activity of CNR1 protein] inhibits the reaction [Colforsin results in increased chemical synthesis of Cyclic AMP]] (PMID 27429655)
- (3R)-((2,3-dihydro-5-methyl-3-((4-morpholinyl)methyl)pyrrolo-(1,2,3-de)-1,4-benzoxazin-6-yl)(1-naphthalenyl))methanone inhibits the reaction [3-(2-hydroxy-4-(1,1-dimethylheptyl)phenyl)-4-(3-hydroxypropyl)cyclohexanol binds to CNR1 protein] (PMID 22971837)
- (4-ethyl-1-naphthalenyl)(1-(5-fluoropentyl)-1H-indol-3-yl)methanone inhibits the reaction [3-(2-hydroxy-4-(1,1-dimethylheptyl)phenyl)-4-(3-hydroxypropyl)cyclohexanol binds to and results in increased activity of CNR1 protein] (PMID 27429655)
- (4-ethyl-1-naphthalenyl)(1-(5-fluoropentyl)-1H-indol-3-yl)methanone inhibits the reaction [[3-(2-hydroxy-4-(1,1-dimethylheptyl)phenyl)-4-(3-hydroxypropyl)cyclohexanol binds to and results in increased activity of CNR1 protein] inhibits the reaction [Colforsin results in increased chemical synthesis of Cyclic AMP]] (PMID 27429655)
- (4-ethyl-1-naphthalenyl)(1-(5-fluoropentyl)-1H-indol-3-yl)methanone inhibits the reaction [3-(2-hydroxy-4-(1,1-dimethylheptyl)phenyl)-4-(3-hydroxypropyl)cyclohexanol binds to CNR1 protein] (PMID 29113898)
- 4-ethylnaphthalen-1-yl-(1-pentylindol-3-yl)methanone inhibits the reaction [3-(2-hydroxy-4-(1,1-dimethylheptyl)phenyl)-4-(3-hydroxypropyl)cyclohexanol binds to CNR1 protein] (PMID 29113898)
- 4-hydroxy-N-desmethyltamoxifen inhibits the reaction [3-(2-hydroxy-4-(1,1-dimethylheptyl)phenyl)-4-(3-hydroxypropyl)cyclohexanol binds to CNR1 protein] (PMID 27936172)
- 7'-Isothiocyanato-11-hydroxy-1',1'-dimethylheptylhexahydrocannabinol analog inhibits the reaction [3-(2-hydroxy-4-(1,1-dimethylheptyl)phenyl)-4-(3-hydroxypropyl)cyclohexanol binds to CNR1 protein] (PMID 16157695)
- 7'-Isothiocyanato-11-hydroxy-1',1'-dimethylheptylhexahydrocannabinol inhibits the reaction [3-(2-hydroxy-4-(1,1-dimethylheptyl)phenyl)-4-(3-hydroxypropyl)cyclohexanol binds to CNR1 protein] (PMID 16157695)
- AB-FUBINACA inhibits the reaction [3-(2-hydroxy-4-(1,1-dimethylheptyl)phenyl)-4-(3-hydroxypropyl)cyclohexanol binds to CNR1 protein] (PMID 28597570)
- afimoxifene inhibits the reaction [3-(2-hydroxy-4-(1,1-dimethylheptyl)phenyl)-4-(3-hydroxypropyl)cyclohexanol binds to CNR1 protein] (PMID 27936172)
- AM 6527 analog inhibits the reaction [3-(2-hydroxy-4-(1,1-dimethylheptyl)phenyl)-4-(3-hydroxypropyl)cyclohexanol binds to and results in increased activity of CNR1 protein] (PMID 27429655)
- AM 6527 analog inhibits the reaction [[3-(2-hydroxy-4-(1,1-dimethylheptyl)phenyl)-4-(3-hydroxypropyl)cyclohexanol binds to and results in increased activity of CNR1 protein] inhibits the reaction [Colforsin results in increased chemical synthesis of Cyclic AMP]] (PMID 27429655)
- AM 6527 inhibits the reaction [3-(2-hydroxy-4-(1,1-dimethylheptyl)phenyl)-4-(3-hydroxypropyl)cyclohexanol binds to and results in increased activity of CNR1 protein] (PMID 27429655)
- AM 6527 inhibits the reaction [[3-(2-hydroxy-4-(1,1-dimethylheptyl)phenyl)-4-(3-hydroxypropyl)cyclohexanol binds to and results in increased activity of CNR1 protein] inhibits the reaction [Colforsin results in increased chemical synthesis of Cyclic AMP]] (PMID 27429655)
- arachidonyl dopamine inhibits the reaction [3-(2-hydroxy-4-(1,1-dimethylheptyl)phenyl)-4-(3-hydroxypropyl)cyclohexanol affects the localization of CNR1 protein] (PMID 26398720)
- arachidonyl dopamine inhibits the reaction [3-(2-hydroxy-4-(1,1-dimethylheptyl)phenyl)-4-(3-hydroxypropyl)cyclohexanol binds to CNR1 protein] (PMID 26398720)
- Cannabidiol analog inhibits the reaction [3-(2-hydroxy-4-(1,1-dimethylheptyl)phenyl)-4-(3-hydroxypropyl)cyclohexanol binds to CNR1 protein] (PMID 30033591)
- CNR1 affects the reaction [3-(2-hydroxy-4-(1,1-dimethylheptyl)phenyl)-4-(3-hydroxypropyl)cyclohexanol results in increased activity of MAPK1 protein] (PMID 8526880)
- CNR1 affects the reaction [3-(2-hydroxy-4-(1,1-dimethylheptyl)phenyl)-4-(3-hydroxypropyl)cyclohexanol results in increased activity of MAPK3 protein] (PMID 8526880)
- CNR1 binds to 3-(2-hydroxy-4-(1,1-dimethylheptyl)phenyl)-4-(3-hydroxypropyl)cyclohexanol (PMID 8526880)
- delta(9)-tetrahydrocannabinolic acid inhibits the reaction [3-(2-hydroxy-4-(1,1-dimethylheptyl)phenyl)-4-(3-hydroxypropyl)cyclohexanol binds to CNR1 protein] (PMID 28861508, 32510591)
- delta(9)-tetrahydrocannabinolic acid inhibits the reaction [3-(2-hydroxy-4-(1,1-dimethylheptyl)phenyl)-4-(3-hydroxypropyl)cyclohexanol inhibits the reaction [Colforsin results in increased activity of CNR1 protein]] (PMID 28861508)
- delta(9)-tetrahydrocannabinolic acid promotes the reaction [3-(2-hydroxy-4-(1,1-dimethylheptyl)phenyl)-4-(3-hydroxypropyl)cyclohexanol promotes the reaction [Guanosine 5'-O-(3-Thiotriphosphate) binds to CNR1 protein]] (PMID 32510591)
- Dronabinol analog inhibits the reaction [3-(2-hydroxy-4-(1,1-dimethylheptyl)phenyl)-4-(3-hydroxypropyl)cyclohexanol binds to CNR1 protein] (PMID 31891265)
- Dronabinol inhibits the reaction [3-(2-hydroxy-4-(1,1-dimethylheptyl)phenyl)-4-(3-hydroxypropyl)cyclohexanol binds to and results in increased activity of CNR1 protein] (PMID 27429655)
- Dronabinol inhibits the reaction [[3-(2-hydroxy-4-(1,1-dimethylheptyl)phenyl)-4-(3-hydroxypropyl)cyclohexanol binds to and results in increased activity of CNR1 protein] inhibits the reaction [Colforsin results in increased chemical synthesis of Cyclic AMP]] (PMID 27429655)
- Dronabinol inhibits the reaction [3-(2-hydroxy-4-(1,1-dimethylheptyl)phenyl)-4-(3-hydroxypropyl)cyclohexanol binds to CNR1 protein] (PMID 27527584, 28861508, 29113898)
- FDU-PB-22 inhibits the reaction [3-(2-hydroxy-4-(1,1-dimethylheptyl)phenyl)-4-(3-hydroxypropyl)cyclohexanol binds to and results in increased activity of CNR1 protein] (PMID 27429655)
- FDU-PB-22 inhibits the reaction [[3-(2-hydroxy-4-(1,1-dimethylheptyl)phenyl)-4-(3-hydroxypropyl)cyclohexanol binds to and results in increased activity of CNR1 protein] inhibits the reaction [Colforsin results in increased chemical synthesis of Cyclic AMP]] (PMID 27429655)
- FUB-PB-22 compound inhibits the reaction [3-(2-hydroxy-4-(1,1-dimethylheptyl)phenyl)-4-(3-hydroxypropyl)cyclohexanol binds to and results in increased activity of CNR1 protein] (PMID 27429655)
- FUB-PB-22 compound inhibits the reaction [[3-(2-hydroxy-4-(1,1-dimethylheptyl)phenyl)-4-(3-hydroxypropyl)cyclohexanol binds to and results in increased activity of CNR1 protein] inhibits the reaction [Colforsin results in increased chemical synthesis of Cyclic AMP]] (PMID 27429655)
- Indazoles analog inhibits the reaction [3-(2-hydroxy-4-(1,1-dimethylheptyl)phenyl)-4-(3-hydroxypropyl)cyclohexanol binds to and results in increased activity of CNR1 protein] (PMID 27429655)
- Indazoles analog inhibits the reaction [[3-(2-hydroxy-4-(1,1-dimethylheptyl)phenyl)-4-(3-hydroxypropyl)cyclohexanol binds to and results in increased activity of CNR1 protein] inhibits the reaction [Colforsin results in increased chemical synthesis of Cyclic AMP]] (PMID 27429655)
- Indoles analog inhibits the reaction [3-(2-hydroxy-4-(1,1-dimethylheptyl)phenyl)-4-(3-hydroxypropyl)cyclohexanol binds to and results in increased activity of CNR1 protein] (PMID 27429655)
- Indoles analog inhibits the reaction [[3-(2-hydroxy-4-(1,1-dimethylheptyl)phenyl)-4-(3-hydroxypropyl)cyclohexanol binds to and results in increased activity of CNR1 protein] inhibits the reaction [Colforsin results in increased chemical synthesis of Cyclic AMP]] (PMID 27429655)
- N-(1-adamantyl)-1-(5-fluoropentyl)-1H-indazole-3-carboxamide inhibits the reaction [3-(2-hydroxy-4-(1,1-dimethylheptyl)phenyl)-4-(3-hydroxypropyl)cyclohexanol binds to and results in increased activity of CNR1 protein] (PMID 27429655)
- N-(1-adamantyl)-1-(5-fluoropentyl)-1H-indazole-3-carboxamide inhibits the reaction [[3-(2-hydroxy-4-(1,1-dimethylheptyl)phenyl)-4-(3-hydroxypropyl)cyclohexanol binds to and results in increased activity of CNR1 protein] inhibits the reaction [Colforsin results in increased chemical synthesis of Cyclic AMP]] (PMID 27429655)
- N-(1-adamantyl)-1-pentylindazole-3-carboxamide analog inhibits the reaction [3-(2-hydroxy-4-(1,1-dimethylheptyl)phenyl)-4-(3-hydroxypropyl)cyclohexanol binds to and results in increased activity of CNR1 protein] (PMID 27429655)
- N-(1-adamantyl)-1-pentylindazole-3-carboxamide analog inhibits the reaction [[3-(2-hydroxy-4-(1,1-dimethylheptyl)phenyl)-4-(3-hydroxypropyl)cyclohexanol binds to and results in increased activity of CNR1 protein] inhibits the reaction [Colforsin results in increased chemical synthesis of Cyclic AMP]] (PMID 27429655)
- N-(1-adamantyl)-1-pentylindazole-3-carboxamide analog inhibits the reaction [3-(2-hydroxy-4-(1,1-dimethylheptyl)phenyl)-4-(3-hydroxypropyl)cyclohexanol binds to CNR1 protein] (PMID 27527584)
- N-(1-adamantyl)-1-pentylindazole-3-carboxamide inhibits the reaction [3-(2-hydroxy-4-(1,1-dimethylheptyl)phenyl)-4-(3-hydroxypropyl)cyclohexanol binds to CNR1 protein] (PMID 27527584)
- N-(1-amino-3-methyl-1-oxobutan-2-yl)-1-pentyl-1H-indazole-3-carboxamide inhibits the reaction [3-(2-hydroxy-4-(1,1-dimethylheptyl)phenyl)-4-(3-hydroxypropyl)cyclohexanol binds to CNR1 protein] (PMID 30319418)
- N-(1-amino-3-methyl-1-oxobutan-2-yl)-1-pentyl-1H-indazole-3-carboxamide metabolite inhibits the reaction [3-(2-hydroxy-4-(1,1-dimethylheptyl)phenyl)-4-(3-hydroxypropyl)cyclohexanol binds to CNR1 protein] (PMID 30319418)
- N-1-naphthalenyl-1-pentyl-1H-indazole-3-carboxamide analog inhibits the reaction [3-(2-hydroxy-4-(1,1-dimethylheptyl)phenyl)-4-(3-hydroxypropyl)cyclohexanol binds to and results in increased activity of CNR1 protein] (PMID 27429655)
- N-1-naphthalenyl-1-pentyl-1H-indazole-3-carboxamide analog inhibits the reaction [[3-(2-hydroxy-4-(1,1-dimethylheptyl)phenyl)-4-(3-hydroxypropyl)cyclohexanol binds to and results in increased activity of CNR1 protein] inhibits the reaction [Colforsin results in increased chemical synthesis of Cyclic AMP]] (PMID 27429655)
